Organism: Homo sapiens

Components:
- VCP (Transitional endoplasmic reticulum ATPase, UniProt P55072), 6 copies
- PLAA (Phospholipase A-2-activating protein, UniProt Q9Y263)

EC: 3.6.4.6
Rhea reactions: RHEA:13065
Evidence: physical interaction evidence used in manual assertion (ECO:0000353); wwpdb:3ebb
References: PMID 19887378, PMID 36825201, PMID 28819009

Complex: VCP-PLAA AAA ATPase complex
Complex Portal accession: CPX-8129
Also called: PLAP-p97 complex

A type II AAA ATPase that is involved in the dislocation/extraction step of its substrate proteins from cellular structures or multiprotein complexes into the cytosol where they are largely degraded by the proteasome. Binds Lys-11-, Lys-27-, Lys-29- and Lys-33-linked polyubiquitin chains and may play a role in autohagy and endoplasmic reticulum-associated protein degradation (ERAD).

Properties: VCP has two AAA domains, D1 and D2 that form two stacked hexameric rings with a central channel. Substrate proteins are unfolded, or stripped from partners or membranes, by inserting them into the D1 pore and threading them through the central channel followed by ejection from the D2 pore. The active hexamer is in a stair-case configuration that enables threading to be driven by a hand-over-hand mechanism in which ATP hydrolysis in the subunit at the bottom of the VCP spiral triggers the detachment of this subunit from the spiral and induces its reattachment to the substrate peptide at the top. positively charged. The PUL domain (IPR013535) of VCP forms a 6-mer Armadillo-containing region. Its N-terminal extension folds back onto the inner curvature forming a deep, positively charged ridge. The C terminus of VCP binds in this ridge, where the side chain of VCP-Tyr-805, implicated in phosphorylation-dependent regulation, is buried.

Gene Ontology: ATP binding (GO:0005524); ATPase complex (GO:1904949); ATP hydrolysis activity (GO:0016887); protein unfolding (GO:0043335); ubiquitin binding (GO:0043130)